IRC4 (SGD:S000002948)
GO-CAM causal activity model. Organism: Saccharomyces cerevisiae S288C.

Annotated activities:
- IRC4 acts in mitotic recombination [mutant phenotype: PMID 18085829]
- IRC4 has no recorded molecular function [no data found: GO_REF:0000015]
- IRC4 acts in replication-born double-strand break repair via sister chromatid exchange [mutant phenotype: PMID 23357952]
Other statements:
- IRC4 (located in cytoplasm) [high throughput direct assay: PMID 14562095]
- IRC4 (located in nucleus) [high throughput direct assay: PMID 14562095]